GANT 61
organism not stated, Comparative Toxicogenomics Database, MeSH C551027

GANT 61 results in decreased activity of protein:
- GLI1 (PMID 22265815)

GANT 61 results in decreased expression of mRNA:
- GLI1 (PMID 22265815)

GANT 61 results in decreased expression of protein:
- GLI1 (PMID 24094913)

Interactions in context:
- GANT 61 binds to and results in decreased activity of SMO protein (PMID 24094913)

Effects on cell and tissue processes:
- GANT 61 results in increased negative regulation of intracellular signal transduction, in Cell Line, Tumor (PMID 24094913)
- GANT 61 results in increased positive regulation of apoptotic process, in Cell Line, Tumor (PMID 24094913)
